# Hantaviridae nucleoprotein
KEGG ortholog K26526
Symbol: N
EC: 3.1.-.-

## Pathways
  Virion - Lassa virus and SFTS virus (map03273)

## Functional classification
  KEGG Orthology (KO) > Brite Hierarchies > Viral protein families > Viral proteins
  Viral proteins > -ssRNA viruses > Hantaviridae

## References
  Spiropoulou CF et al. Genome structure and variability of a virus causing hantavirus pulmonary syndrome. Virology 200:715-23 (1994) PMID:8178455
  Moncke-Buchner E et al. Sin Nombre hantavirus nucleocapsid protein exhibits a metal-dependent DNA-specific endonucleolytic activity. Virology 496:67-76 (2016) doi:10.1016/j.virol.2016.05.009
